Hexadecanedioate (cpd20868) in ModelSEED biochemistry

formula C16H28O4, charge -2, mass 286.0; SMILES O=C([O-])CCCCCCCCCCCCCCC(=O)[O-]; InChIKey QQHJDPROMQRDLA-UHFFFAOYSA-L

Synonyms: 1,16-hexadecanedioate; C16DCA(2-); alpha,omega-hexadecanedioate

KEGG C19615; MetaCyc CPD-10511; ChEBI 76276

Formed in:
- 16-Oxo-palmitate => Hexadecanedioate (rxn16295, EC 1.2.-.-)
- H2O + NADP + 16-Oxo-palmitate => NADPH + 2 H+ + Hexadecanedioate (rxn25848, EC 1.2.1.-)
- H2O [inside] + ATP [inside] + Hexadecanedioate [inside] => ADP [inside] + Phosphate [inside] + H+ [inside] + Hexadecanedioate [outside] (rxn56375)
- H2O + 16-carboxy-hexadecanoyl-CoA => CoA + H+ + Hexadecanedioate (rxn56376)
Consumed in:
- ATP + CoA + Hexadecanedioate <=> PPi + AMP + 16-carboxy-hexadecanoyl-CoA (rxn51142)